MNXR194479: reaction in the MetaNetX namespace

Reaction: tetracosanoyl-CoA + sphinga-(4E,8E)-dienine = N-tetracosanoylsphinga-(4E,8E)-dienine + H(+) + CoA
Mass and charge balanced.

The same reaction in each source database:
- Rhea 65636: sphinga-(4E,8E)-dienine + tetracosanoyl-CoA = N-tetracosanoylsphinga-(4E,8E)-dienine + CoA + H(+)
